Kinase or kinase group: GSK-3 beta
Species: Mus musculus
Database: Phospho.ELM

Substrates and sites (6):
- Axin1 (axin 1): T480 LDEHVQRVMRTPGCQSPGPGH; S485 QRVMRTPGCQSPGPGHRSPDS; PMID 10581160
- Ccnd1 (cyclin D1): T286 EVEEEAGLACTPTDVRDVDI; PMID 15075324, 11124803
- Cebpb (CCAAT/enhancer binding protein beta): T179 TPSGSSGSLSTSSSSSPPGTP; S184 SGSLSTSSSSSPPGTPSPADA; PMID 15985551, 15985552
- Cry2 (cryptochrome circadian regulator 2): S553 ISNTGPRALSSGPASPKRKLE; S557 GPRALSSGPASPKRKLEAAEE; PMID 15980066
- Mdm2 (MDM2 proto-oncogene): S254 SVEFEVESLDSEDYSLSDEGH; PMID 16055726
- Notch2 (notch 2): T2066 IVRLLDEYNVTPSPPGTVLTS; S2068 RLLDEYNVTPSPPGTVLTSAL; T2072 EYNVTPSPPGTVLTSALSPVL; S2091 VLCGPNRSFLSLKHTPMGKKA; PMID 12794074
